Reaction: S-adenosyl-L-homocysteine (MNXM1102167) + H(+) (MNXM1) + Ajmaline (MNXM733616) = S-adenosyl-L-methionine (MNXM1363767) + norajmaline (MNXM733800)
Mass and charge balanced.
Compounds:
- S-adenosyl-L-homocysteine (MNXM1102167; chebi:57856), C14H20N6O5S, charge 0, SMILES NC1=NC=NC2=C1N=CN2[C@@H]1O[C@H](CSCC[C@H]([NH3+])C(=O)[O-])[C@@H](O)[C@H]1O
- H(+) (MNXM1; mnx:PROTON), H, charge 1, SMILES [H+]
- Ajmaline (MNXM733616; seedM:cpd03951), C20H26N2O2, charge 0, SMILES CC[C@@H]1[C@@H](O)N2[C@H]3C[C@@]45C6=CC=CC=C6N(C)[C@H]4[C@@H]2C[C@H]1C3[C@H]5O
- S-adenosyl-L-methionine (MNXM1363767; chebi:59789), C15H23N6O5S, charge 1, SMILES C[S+](CC[C@H]([NH3+])C(=O)[O-])C[C@H]1O[C@@H](N2C=NC3=C2N=CN=C3N)[C@H](O)[C@@H]1O
- norajmaline (MNXM733800; metacycM:CPD-4241), C19H24N2O2, charge 0, SMILES CC[C@@H]1[C@@H](O)N2[C@H]3CC45C6=CC=CC=C6N[C@H]4[C@@H]2C[C@H]1C3[C@H]5O

The same reaction in each source database:
- MetaCyc: S-adenosyl-L-methionine + norajmaline => ajmaline + S-adenosyl-L-homocysteine + H+
- ModelSEED: S-Adenosyl-L-methionine + Norajmaline = S-Adenosyl-homocysteine + H+ + Ajmaline
- ModelSEED: S-Adenosyl-L-methionine + Norajmaline = S-Adenosyl-homocysteine + H+ + ajmaline

Names: R05881
EC numbers: 2.1.1.M48
Source identifiers: MetaCyc RXN-8221, ModelSEED rxn04111, ModelSEED rxn48504
MetaNetX MNXR149407
